ADAMTS9: innate immunity interactions
Curated in InnateDB. Organism: Homo sapiens.

- ADAMTS9 interacts with E2F1 (physical association; ADAMTS9 dna). chromatin immunoprecipitation assay, epithelial cell, breast adenocarcinoma cell line, PMID 21310950